MNXR177733: RXN0-6483.c

Reaction: a tRNA precursor with a 5' extension and a short 3' extension (MNXM6226) = a tRNA precursor with a 5' extension (MNXM7207) + Ribonucleoside-Monophosphates (MNXM737915)
Not balanced or not checked.
Compounds:
- a tRNA precursor with a 5' extension and a short 3' extension (MNXM6226; metacycM:CPD0-2352)
- a tRNA precursor with a 5' extension (MNXM7207; metacycM:CPD0-2354)
- Ribonucleoside-Monophosphates (MNXM737915; seedM:cpd28108), C5H8O7P*, charge -2, SMILES [*][C@@H]1O[C@H](COP(=O)([O-])[O-])[C@@H](O)[C@H]1O
EC numbers: 3.1.13.5 (ribonuclease D)

The same reaction in each source database:
- ModelSEED rxn26406 (RXN0-6483.c): CPD0-2352 = CPD0-2354 + Ribonucleoside-Monophosphates
